BDH1 (Homo sapiens): relations recorded in HumanCyc
Pathway Commons derived these pairs by rule from the database's reactions. Any PMIDs belong to those reactions, and may not test the pair.

BDH1 catalyses a step that follows the step catalysed by ADHFE1 [PMID 1639787]; FAH [PMID 1639787, 1998338, 2195095]; SLC16A1 [PMID 1639787]; SLC16A7 [PMID 1639787]; SLC16A8 [PMID 1639787].
BDH1 catalyses a step that precedes the step catalysed by AACS [PMID 1639787].